pyrrolocin A biosynthetic gene cluster (FunBGCs FBGC00089)

Organism: fungal sp. NRRL 50135
Core enzymes: PKS-NRPS

Genes, in cluster order
- prlL (AIP87508.1; 495 aa, +): major facilitator superfamily transporter PrlL
- prlS (AIP87510.1; 4037 aa, -): polyketide synthase-nonribosomal peptide synthetase PrlS
- prlR (AIP87509.1; 772 aa, -): transcription factor PrlR
- prlG (AIP87507.1; 473 aa, +): major facilitator superfamily transporter PrlG
- gNR600 (AIP87501.1; 408 aa, +): Diels-Alderase gNR600
- prlF (AIP87506.1; 494 aa, -): transcription factor PrlF
- prlC (AIP87505.1; 360 aa, +): trans-acting enoylreductase PrlC

References: PMID 25226362, doi:10.1021/sb500296p